Pathway: biotin biosynthesis
Organism: Burkholderia thailandensis (strain ATCC 700388 / DSM 13276 / CCUG 48851 / CIP 106301 / E264)

Class: Cofactor biosynthesis

Member: 8-amino-7-oxononanoate synthase, gene bioF (BTH_I0339), UniProt Q2T1Q2, EC 2.3.1.47
  6-carboxyhexanoyl-[ACP] + L-alanine + H(+) = (8S)-8-amino-7-oxononanoate + holo-[ACP] + CO2 [RHEA:42288]
  Cofactors: pyridoxal 5'-phosphate
  Function: Catalyzes the decarboxylative condensation of pimeloyl-[acyl-carrier protein] and L-alanine to produce 8-amino-7-oxononanoate (AON), [acyl-carrier protein], and carbon dioxide.
  Evidence for the pathway: by sequence model

Sub-pathway: biotin from 7,8-diaminononanoate
Step 1 of 2: ATP-dependent dethiobiotin synthetase BioD, gene bioD (BTH_I0338), UniProt Q2T1Q3, EC 6.3.3.3
  (7R,8S)-7,8-diammoniononanoate + CO2 + ATP = (4R,5S)-dethiobiotin + ADP + phosphate + 3 H(+) [RHEA:15805]
  Cofactors: Mg(2+)
  Location: Cytoplasm
  Evidence for the pathway: by sequence model
Step 2 of 2: Biotin synthase, gene bioB (BTH_I0337), UniProt Q2T1Q4, EC 2.8.1.6
  (4R,5S)-dethiobiotin + (sulfur carrier)-SH + 2 reduced [2Fe-2S]-[ferredoxin] + 2 S-adenosyl-L-methionine = (sulfur carrier)-H + biotin + 2 5'-deoxyadenosine + 2 L-methionine + 2 oxidized [2Fe-2S]-[ferredoxin] [RHEA:22060]
  Cofactors: [4Fe-4S] cluster, [2Fe-2S] cluster
  Function: Catalyzes the conversion of dethiobiotin (DTB) to biotin by the insertion of a sulfur atom into dethiobiotin via a radical-based mechanism.
  Evidence for the pathway: by sequence model
